Transport systems of one family in the Transporter Classification Database ().

Oxysterol binding protein-related, Orp5 of 879 aas and 1 C-terminal TMS. May cooperate with NPC1 to mediate the exit of cholesterol from endosomes/lysosomes (Du et al. 2011). Binds 25-hydroxycholesterol and cholesterol (Suchanek et al. 2007). Catalyzes phosphatidyl-inositol-4-P (PI4P)/phosphatidyl serine (PS) exchange between the ER and the PM (Chung et al. 2015). ORP5 promotes migration and invasion of cervical cancer cells by inhibiting endoplasmic reticulum stress (Wu et al. 2023). It may therefore be a ER stress chaparone.
Example: Orp5 of Homo sapiens [Animals]
Substrates: phosphatidyl-L-serine, cholesterol
Protein: OSBPL5 (Q9H0X9) - Oxysterol-binding protein-related protein 5 - Homo sapiens (Human)

Oxysterol binding protein-related, Orp8 protein of 889 aas and 1 C-terminal TMS in the ER membrane. May cooperate with NPC1 to mediate the exit of cholesterol from endosomes/lysosomes (Du et al. 2011). Binds 25-hydroxycholesterol and cholesterol (Suchanek et al. 2007). Catalyzes phosphatidyl-inositol-4-P (PI4P)/phosphatidyl serine (PS) exchange between the ER and the PM (Chung et al. 2015).
Example: Orp8 of Homo sapiens
Substrates: phosphatidyl-L-serine, cholesterol
Protein: OSBPL8 (Q9BZF1) - Oxysterol-binding protein-related protein 8 - Homo sapiens (Human) - 2 TMS
Structures: 1V88, 5U77, 5U78

Oxysterol binding protein of 448 aas with an N-terminal moderately hydrophobin sterol binding PH domain, Osh6. Mediates phosphatidyl serine/phosphatidyl inositol 4-P exchange between the PM and ER (Moser von Filseck et al. 2015).
Example: Osh6 of Saccharomyces cerevisiae
Substrates: phosphatidyl-L-serine, phosphatidylinositol 4-phosphate
Protein: OSH6 (Q02201) - Oxysterol-binding protein homolog 6 - Saccharomyces cerevisiae (strain ATCC 204508 / S288c) (Baker's yeast)
Structures: 4B2Z, 4PH7

Oxysterol binding protein of 437 aas and 1 C-terminal TMS, Osh7, with a moderately hydrophobic N-terminal sterol binding PH domain. Mediates phosphatidyl serine/phsophatidyl inositol 4-P exchange between the PM and ER (Moser von Filseck et al. 2015).
Example: Osh7 of Saccharomyces cereviseae
Substrates: phosphatidyl-L-serine, phosphatidylinositol 4-phosphate
Protein: OSH7 (P38755) - Oxysterol-binding protein homolog 7 - Saccharomyces cerevisiae (strain ATCC 204508 / S288c) (Baker's yeast)

Plant Orp4A protein of 386 aas and 0 TMSs.
Example: Orp4A of Arabidopsis thaliana
Substrates: phosphatidyl-L-serine
Protein: ORP4A (Q9SVZ9) - Oxysterol-binding protein-related protein 4A - Arabidopsis thaliana (Mouse-ear cress)

Oxysterol binding-like 3 protein of 983 aas.
Example: Oxysterol binding protein of Fusarium oxysporum f. sp. cubense (Panama disease fungus)
Substrates: phosphatidyl-L-serine
Protein: N4TIW3 - Fusarium oxysporum f. sp. cubense

Oxysterol bindiing protein of 432 aas.
Example: Oxysterol binding protein of Acanthamoeba castellanii
Substrates: phosphatidyl-L-serine
Protein: L8HG03 - Acanthamoeba castellanii

Uncharacterized protein of 881 aas.
Example: UP of Paramecium tetraurelia
Protein: GSPATT00030294001 (A0BM91) - Paramecium tetraurelia

Oxysterol binding protein of 784 aas.
Example: Oxysterol binding protein of Drosophila melanogaster
Substrates: phosphatidyl-L-serine
Protein: Osbp (Q9VC05) - Oxysterol-binding protein - Drosophila melanogaster (Fruit fly)

Ceramide transfer protein, CERT1, of 624 aas and possibly one TMS at residue position 250. Neural differentiation, synaptic transmission, and action potential propagation depend on membrane sphingolipids. Mutations in the ceramide transporter CERT (CERT1), which is involved in sphingolipid biosynthesis, are associated with intellectual disability. Gehin et al. 2023 characterized missense variants in CERT1, without which sphingolipid production goes unchecked. The clinical severity reflects the degree to which CERT autoregulation is disrupted, and inhibiting CERT pharmacologically corrects morphological and motor abnormalities in a Drosophila model of the disease (CerTra syndrome). Thus, CERT autoregulates the controls of the sphingolipid biosynthetic flux and provides insight into the structural organisation of CERT (Gehin et al. 2023).
Example: CERT1 of Homo sapiens
Substrates: sphingolipid
Protein: CERT1 (Q9Y5P4) - Ceramide transfer protein - Homo sapiens (Human)

This is The PI4P/PS Counter Transporter (P/P-CT) Family (TC 2.D.1).